Relations of Homo sapiens RUFY4 in Comparative Toxicogenomics Database, through Pathway Commons

RUFY4 is affected by 4,4'-sulfonyldiphenol [PMID 31601247]; aflatoxin B1 [PMID 30157460]; benzo[a]pyrene [PMID 27901495]; cadmium atom [PMID 33559965]; ethylparaben [PMID 37690743]; valproic acid [PMID 29154799].